Drug: Keishibukuryogan extract (JP18)
KEGG drug D06949
Also called: Keishibukuryogan

Properties:
  Component: Poria sclerotium, Moutan bark, Peach kernel, Peony root, (Cinnamon bark | Cinnamon branch)

Efficacy:
  Analgesic, Anti-inflammatory, Antipyretic, Antivertigo, Emmenagogue

Classification:
  Therapeutic category of drugs in Japan > 5  Crude drugs and Chinese medicine formulations > 52  Traditional Chinese medicines > 520  Traditional Chinese medicines > 5200  Traditional Chinese medicines
  Classification of Japanese OTC drugs > Kampo preparations > 78 Kampo formulas (210 formulas)
  Risk category of Japanese OTC drugs > Second-class OTC drugs > TCM formulas > Keishibukuryogan
  Traditional Chinese Medicine in Japan > Formulas > Formulas for blood > Formulas for removing blood stasis
  Drugs listed in the Japanese Pharmacopoeia > Crude drugs

Comment:
  Therapeutic category: 5200
  Product: D06949<JP>

Cross-references:
  PubChem: 51091291
